Dclk3 (MGI:MGI:3039580)
GO-CAM causal activity model. Organism: Mus musculus.

Annotated activities:
- Dclk3 acts causally upstream of or within peptidyl-serine phosphorylation [direct assay: PMID 16684769]
- Dclk3 acts causally upstream of or within negative regulation of protein localization to nucleus [direct assay: PMID 16684769]
- Dclk3 has protein kinase activity [direct assay: PMID 16684769]
Other statements:
- Dclk3 (located in cytoplasm) [direct assay: PMID 16684769]
- Dclk3 (located in nucleus) [direct assay: PMID 16684769]